MNXR200592: reaction in the MetaNetX namespace

Reaction: a [SufB Fe-S cluster scaffold protein]-L-cysteine (MNXM1563132) + a [SufE sulfur-carrier protein]-S-sulfanyl-L-cysteine (MNXM1563135) = a [SufB Fe-S cluster scaffold protein]-S-sulfanyl-L-cysteine (MNXM1563133) + a [SufE sulfur-carrier protein]-L-cysteine (MNXM1563134)
Mass and charge balanced.

The same reaction in each source database:
- MetaCyc RXN0-7443: a [SufE sulfur-carrier protein]-S-sulfanyl-L-cysteine + a [SufB Fe-S cluster scaffold protein]-L-cysteine => a [SufE sulfur-carrier protein]-L-cysteine + a [SufB Fe-S cluster scaffold protein]-S-sulfanyl-L-cysteine
